Protein complexes predicted from mass spectrometry experiments, hu.MAP 3.0, confidence level 4 of 6 (1 is the highest)
Organism: Homo sapiens

Complex 09651.1: FOXD2, MLLT3, MAGEA8, MLLT10, MLLT6, METTL16, DOT1L, C1orf159
Complex 09652.1: GJB3, GJB5, PRND
Complex 09653.1: NAA20, NAA25
Complex 09654.1: HNRNPR, HNRNPL, HNRNPH3, RBMX, HNRNPA3, HNRNPA0, TNK1, HNRNPD, ZNF326, HNRNPAB, FAM120A, APOBEC3B, RALY
Complex 09655.1: AIRE, CSTB, CTSL, CTSH
Complex 09656.1: PSMD11, PSMD12, PSMD14, PSMA7, PSMD3, PSMD10, PSMG1, PSMC3, PSMB1, PSMA1, PSMA2, PSMA3, PSMA4, PSMB8, PSMB9, PSMA5, PSMB4, PSMB6, PSMB5, PSMC2, PSMB10, PSMC4, PSMD8, PSMB3, PSMB2, PSMD7, PSMD4, PSMA6, PSME3, PSMC1, PSMC5, PSMC6, UBE3A, PSME1, PSMD2, PSME4, PSMD6, ADRM1, PSMD5, AKIRIN2, CCDC92, PSMG4, TMEM31, STKLD1, PSMA8, ZFAND2B, PSMF1, PSMG2, CCDC74A, REX1BD, CCDC74B, PSMB7, PSMD1, BAG1, PAAF1, PSMG3, PSME3IP1, AKIRIN1, RNF181, PSME2, PSMD13, POMP, FBXO7, UCHL5
Complex 09657.1: AHCYL1, PIP4K2A, PIP4K2B, GRM3, CHD9, MEX3C, MEX3B, PLCD3, PIP4K2C, PNISR, RTF1, DENND2D, DIP2C
Complex 09658.1: TOM1L1, PLAC9, TOM1L2, ZNF114, TOLLIP, CUEDC1
Complex 09659.1: TSPAN9, FPR1, MEST
Complex 09660.1: OAZ2, OAZ1, FOXA1, AZIN2
Complex 09661.1: FAM219B, DPH2, DPH1
Complex 09662.1: NPTX2, CYB5D2
Complex 09663.1: FAM168A, WBP2, TMEM51
Complex 09664.1: GALK1, MSH6, PELO, FBXL12, SAMHD1
Complex 09665.1: C1orf174, PDIK1L, EGLN3
Complex 09666.1: INTS6L, INTS3, NABP2
Complex 09667.1: XRN1, FAM111A, HELZ2, FAM120C, PURG
Complex 09668.1: CLPX, CPS1, CRYZ, DARS2, TARS2, HDHD5, IARS2, TMLHE
Complex 09669.1: HSPB6, CRYAA, HSPB1
Complex 09670.1: EML2, TUBB4A, TUBB, FAS, CAD, DNAJA1, ARL2, TUBA1B, CDC42EP1, TUBB3, TUBB2A, CAPS, TUBB8, EML6, TUBA1A, TTC5, TUBA1C, ZNG1A, TBCD, TUBB6, TUBB2B, TUBA4B, TCP11L1
Complex 09671.1: PHB1, CAV1, RABL3, PIP4P1, MMGT1, PHB2, TMUB1, OSBPL8, FAM8A1, VDAC3
Complex 09672.1: HSPE1, MAP1A, NOXO1, CAPN10
Complex 09673.1: ENPP7, PLAC1, EPDR1
Complex 09674.1: TMEM72, WFS1
Complex 09675.1: ST3GAL4, PCSK9, C1GALT1C1
Complex 09676.1: ZNF197, ZNF213, ZNF500, ZSCAN22, ZNF24, ZKSCAN1, ZSCAN20, MZF1, ZNF165, SCAND1, PRKG1, ZNF174, ZSCAN23, ZKSCAN2, ZNF449, ZSCAN30, ZSCAN29, ZNF444, ZNF397, ZSCAN18, ZKSCAN4, ZNF496, ZNF396, ZKSCAN3, ZSCAN16, ZSCAN32
Complex 09677.1: RBP1, H2BC26, BAHD1, H2BC1, ANP32E, CFDP1
Complex 09678.1: PZP, RRN3, POLR1H
Complex 09679.1: CLEC16A, WHAMM, RAB39B, OTUB2, EFHD1
Complex 09680.1: STAC2, F11R
Complex 09681.1: WIPF3, WASL, WIPF1, NCK1, TNK2, PIK3AP1, WIPF2, ARHGEF10L
Complex 09682.1: GON4L, CRAMP1, H2AJ, YY1AP1, SS18L2
Complex 09683.1: UPK3BL2, BTN2A1, BTN2A2, TMX4
Complex 09684.1: TNFRSF13B, RBM26, FIZ1
Complex 09685.1: SERPINB2, EEA1, KLF16
Complex 09686.1: PXDNL, RHOBTB1
Complex 09687.1: EPHB2, LRIG3, PARG, SPSB4, SPSB1, LRIG1, TTC1, SIK2, PCDH18, SH2B1, SACS, CDC14A
Complex 09688.1: TIMP3, CHSY3, CHSY1, CHPF2
Complex 09689.1: PHLPP1, USP12, USP46, SGO1, WDR48, WDR20, FERMT2
Complex 09690.1: FOS, JUN, ATF2, FOSL2, JUNB, JUND, ATF7, ATF3, ETV5, ETV1, FOSB, CREB5, DET1, STK40, COP1, TRIB2, TRIB1
